Compound: 10-Hydroxyloganin
KEGG compound C11659

Properties:
Formula: C17H26O11
Exact mass: 406.1475
Mol weight: 406.3817

Classification:
Lipids > PR  Prenol lipids > PR01 Isoprenoids > PR0102 C10 isoprenoids (monoterpenes) > PR010207 Iridoid, 10-alkyliridoid and secoiridoid monoterpenoids
Glycosides > O-glycosides > Iridoid glycosides

Cross-references:
PubChem: 13824
ChEBI: 705
LIPIDMAPS: LMPR0102070028
3DMET: B04294
NIKKAJI: J778.644A
